Relations of Homo sapiens SNORD58A in Comparative Toxicogenomics Database, through Pathway Commons

SNORD58A is affected by (-)-epigallocatechin 3-gallate [PMID 22079256]; Lactic Acid [PMID 30851411]; bisphenol A [PMID 26248216]; herbicide [PMID 28711546]; paracetamol [PMID 22230336]; potassium chromate [PMID 22079256]; sodium fluoride [PMID 26339601]; versicolorin A [PMID 32106047].